Relations of Homo sapiens OR11A1 in Comparative Toxicogenomics Database, through Pathway Commons
This database curates links between chemicals and genes. Its gene-to-gene pairs are inferred by rule, often only because both genes are linked to the same chemical, so the cited papers may not show a direct effect.

OR11A1 is affected by Arsenic [PMID 25304211]; CGP 52608 [PMID 28238834]; aflatoxin B1 [PMID 28458013]; benzo[a]pyrene [PMID 22316170, 27901495]; crocidolite asbestos [PMID 17331233].
OR11A1 is in a complex with RORA.